20-hydroxy-leukotriene B4 + NADP(+) = 12-oxo-20-hydroxy-leukotriene B4 + NADPH + H(+)
Rhea reaction RHEA:51208

Left side:
- 20-hydroxy-leukotriene B4 [20-hydroxy-leukotriene B4(1−)]: CHEBI:57460; formula C20H31O5, charge -1; SMILES O=C([O-])CCC[C@H](O)/C=C\C=C\C=C\[C@H](O)C/C=C\CCCCCO
- NADP(+) [NADP(3−)]: CHEBI:58349; formula C21H25N7O17P3, charge -3; SMILES NC(=O)c1ccc[n+]([C@@H]2O[C@H](COP(=O)([O-])OP(=O)([O-])OC[C@H]3O[C@@H](n4cnc5c(N)ncnc54)[C@H](OP(=O)([O-])[O-])[C@@H]3O)[C@@H](O)[C@H]2O)c1
Right side:
- 12-oxo-20-hydroxy-leukotriene B4 [12-oxo-20-hydroxyleukotriene B4(1−)]: CHEBI:133346; formula C20H29O5, charge -1; SMILES O=C([O-])CCC[C@H](O)/C=C\C=C\C=C\C(=O)C/C=C\CCCCCO
- NADPH [NADPH(4−)]: CHEBI:57783; formula C21H26N7O17P3, charge -4; SMILES NC(=O)C1=CN([C@@H]2O[C@H](COP(=O)([O-])OP(=O)([O-])OC[C@H]3O[C@@H](n4cnc5c(N)ncnc54)[C@H](OP(=O)([O-])[O-])[C@@H]3O)[C@@H](O)[C@H]2O)C=CC1
- H(+) [hydron]: CHEBI:15378; formula H, charge 1; SMILES [H+]
Reaction SMILES (left to right): O=C([O-])CCC[C@H](O)/C=C\C=C\C=C\[C@H](O)C/C=C\CCCCCO.NC(=O)C1=CC=C[N+]([C@@H]2O[C@H](COP(=O)([O-])OP(=O)([O-])OC[C@H]3O[C@@H](N4C=NC5=C4N=CN=C5N)[C@H](OP(=O)([O-])[O-])[C@@H]3O)[C@@H](O)[C@H]2O)=C1>>O=C([O-])CCC[C@H](O)/C=C\C=C\C=C\C(=O)C/C=C\CCCCCO.NC(=O)C1=CN([C@@H]2O[C@H](COP(=O)([O-])OP(=O)([O-])OC[C@H]3O[C@@H](N4C=NC5=C4N=CN=C5N)[C@H](OP(=O)([O-])[O-])[C@@H]3O)[C@@H](O)[C@H]2O)C=CC1.[H+]
Status: approved, chemically balanced.

Enzymes curated in Swiss-Prot (7 proteins, 7 organisms):
- Sus scrofa (Pig): PTGR1, Prostaglandin reductase 1 (Q29073; physiological direction left-to-right; experimental; PMID:8394361)
- Bos taurus (Bovine): PTGR1, Prostaglandin reductase 1 (Q3SZJ4; physiological direction left-to-right; by similarity)
- Cavia porcellus (Guinea pig): Ptgr1, Prostaglandin reductase 1 (Q9EQZ5; physiological direction left-to-right; by similarity)
- Homo sapiens (Human): PTGR1, Prostaglandin reductase 1 (Q14914; physiological direction left-to-right; by similarity)
- Mus musculus (Mouse): Ptgr1, Prostaglandin reductase 1 (Q91YR9; physiological direction left-to-right; by similarity)
- Oryctolagus cuniculus (Rabbit): PTGR1, Prostaglandin reductase 1 (Q28719; physiological direction left-to-right; by similarity)
- Rattus norvegicus (Rat): Ptgr1, Prostaglandin reductase 1 (P97584; physiological direction left-to-right; by similarity)

Literature: PMID:8394361
